Relations between molecules in a Homo sapiens pathway from HumanCyc.
These relations were computed from reaction records, so a cited paper may support only one of the underlying steps.

- Each of L-homoarginine(1+), manganese(2+), L-lysinium(1+), (N(omega)-L-arginino)succinate(1-), D-octopine dizwitterion, L-canavanine(1+) affects ARG1 [PMID 2241902, 2515788].
- Each of boric acid, L-leucine zwitterion, L-citrulline zwitterion, L-valine zwitterion, L-isoleucine zwitterion, L-2-aminopentanoic acid zwitterion, L-proline zwitterion affects ARG2 [PMID 11370664, 16128822].
- L-ornithinium(1+) affects ARG1 [PMID 2241902, 2515788, 11370664].
- ARG1 catalyses a step that precedes the step catalysed by ODC1 [PMID 1008818, 2241902, 2317811, 2318872, 2515788, 7649538 and 2 more].
- ARG2 catalyses a step that precedes the step catalysed by ODC1 [PMID 2318872, 10623504, 11370664, 16128822].
- L-argininium(1+) is consumed under control of ARG1 [PMID 1008818, 2241902, 2515788, 7649538, 16141327]; ARG2 [PMID 8898077, 9144563, 9686347, 11370664, 12859189, 16128822].
- L-ornithinium(1+) is consumed under control of ODC1 [PMID 2318872, 10623504].
- L-argininium(1+) is used to produce urea [PMID 1008818, 7649538, 8898077, 9144563, 9686347, 12859189 and 1 more]; L-ornithinium(1+) [PMID 7649538, 8898077, 9148748, 9218780, 9686347, 11555793 and 2 more].
- L-ornithinium(1+) is used to produce 1,4-butanediammonium.
- ARG1 controls production of urea [PMID 1008818, 2241902, 2515788, 7649538, 16141327]; L-ornithinium(1+) [PMID 2241902, 2515788, 7649538, 16141327].
- ARG2 controls production of urea [PMID 8898077, 9144563, 9686347, 11370664, 12859189, 16128822 and 1 more]; L-ornithinium(1+) [PMID 8898077, 9686347, 11370664, 12859189, 16128822].
- ODC1 controls production of 1,4-butanediammonium [PMID 2317811, 2318872, 10623504].

Genes (3): ARG1, ARG2, ODC1
Small molecules (17): (N(omega)-L-arginino)succinate(1-); 1,4-butanediammonium; D-octopine dizwitterion; L-2-aminopentanoic acid zwitterion; L-argininium(1+); L-canavanine(1+); L-citrulline zwitterion; L-homoarginine(1+); L-isoleucine zwitterion; L-leucine zwitterion; L-lysinium(1+); L-ornithinium(1+); L-proline zwitterion; L-valine zwitterion; boric acid; manganese(2+); urea

Pathway: putrescine biosynthesis III